Organism: Escherichia coli O7:K1 (strain IAI39 / ExPEC)

Sub-pathway: dUMP from dCTP (dUTP route)
Step 1 of 2: dCTP deaminase, gene dcd (ECIAI39_0948), UniProt B7NQC0, EC 3.5.4.13
  dCTP + H2O + H(+) = dUTP + NH4(+) [RHEA:22680]
  Function: Catalyzes the deamination of dCTP to dUTP.
  Evidence for the pathway: by sequence model
Step 2 of 2: Deoxyuridine 5'-triphosphate nucleotidohydrolase, gene dut (ECIAI39_4158), UniProt B7NQ01, EC 3.6.1.23
  dUTP + H2O = dUMP + diphosphate + H(+) [RHEA:10248]
  Cofactors: Mg(2+)
  Function: This enzyme is involved in nucleotide metabolism: it produces dUMP, the immediate precursor of thymidine nucleotides and it decreases the intracellular concentration of dUTP so that uracil cannot be incorporated into DNA.
  Evidence for the pathway: by sequence model

Pathway: dUMP biosynthesis (pyrimidine metabolism) in Escherichia coli O7:K1 (strain IAI39 / ExPEC).
